Organism: Homo sapiens
Source: scConnect, family

Members (3):
- CYP39A1, CYP46A1, CYP51A1

Category: CYP39, CYP46 and CYP51 families